Possible Homo sapiens genes, matched automatically to the figure's text: SHC1, GRB2, XIAP, AK1, TAB1, MAPKAPK2, UNK, CEBPB, ATF2, SP1

Caption: Transforming growth factor β (TGFβ) family SMAD-independent signaling. Ligand binding induces the formation of a receptor complex. This complex can initiate SMAD-independent signaling via activation of adaptor proteins, e.g., SHC1 and TRAF6. This activation results in initiation of the ERK and TAK signaling cascades, culminating in the activation of MAPKAPK2, p38, JNK, and NFκb. These pathways induce transcription and translation and regulate diverse cellular processes. AKT = RAC-alpha serine/threonine-protein kinase, AP-1 = Activator protein 1, ATF2 = Cyclic AMP-dependent transcription factor ATF-2, CEBPβ = CCAAT/enhancer-binding protein β, ERK = Mitogen-activated protein kinase 3, GRB2 = Growth factor receptor-bound protein 2, HSP27 = Heat shock protein beta-1, IkBa = NF-kappa-B inhibitor alpha, IKK = Inhibitor of nuclear factor kappa-B kinase, JNK = c-Jun N-terminal kinase, MAP2K = Dual specificity mitogen-activated protein kinase kinase 1, MAPKAPK = MAP kinase-activated protein kinase, MEF2 = Myocyte-specific enhancer factor 2A, MKK = Dual specificity mitogen-activated protein kinase kinase, cMYC = Myc proto-oncogene protein, NEMO = NF-kappa-B essential modulator, NFκb = nuclear factor kappa-light-chain-enhancer of activated B cells, p38 = p38 mitogen-activated protein kinases, PI3K = Phosphatidylinositol 3-kinase, RAF = RAF proto-oncogene serine/threonine-protein kinase, RAS = GTPase HRas, SHC1 = SHC-transforming protein 1, SOS = Son of sevenless homolog 1, SP-1 = Sp1 transcription factor, TAB = TGF-beta-activated kinase 1 and MAP3K7-binding protein 1, TAK1 = TGFβ-activated kinase 1, TCFs = ternary complex factors, TRAF6 = TNF receptor-associated factor 6, and XIAP = E3 ubiquitin-protein ligase XIAP.
Paper: TGFβ/BMP Signaling Pathway in Cartilage Homeostasis. Nathalie G.M. Thielen, et al. Cells. 2019 Sep;8(9):969. PMC6769927, F3
Pathway figure: Transforming growth factor B (TGFB) family SMAD-independent signaling
